Text mining of the figure suggests these Homo sapiens genes: CTNNB1, ABCB1, ESAM, CDH5, PC, TSPAN12

Caption: Schematic junctional organization and β-catenin signaling in CNS ECs: comparison of brain and retina. A In the brain and spinal cord mainly Wnt7a and Wnt7b growth factors act on an uncharacterized Fzd-LRP receptor complex to elicit β-catenin target gene transcription. The positively regulated target genes identified so far are the TJ protein claudin-3, Glut-1 and ABCB1/MDR1. Conversely, the expression of Meca-32/Plvap becomes suppressed by β-catenin transcription via an unknown mechanism. B in the retina Norrin is the predominant ligand activating β-catenin signaling downstream of the Fzd4-LRP5-TSPAN12 receptor complex. So far only the repression of Meca-32/Plvap was identified as target of this signaling. To date the effect of Norrin signaling on claudin-3, Glut-1 or other barrier-related genes is not know. See the grey supported area and arrows for the "canonical" Wnt pathway.
Paper: Differentiation of the brain vasculature: the answer came blowing by the Wnt. Stefan Liebner, et al. J Angiogenes Res. 2010;2:1-1. PMC2820477, F1
Pathway figure: Schematic junctional organization and Beta-catenin signaling in CNS ECs: comparison of brain and retina
